KCNK1 (Homo sapiens): relations recorded in Comparative Toxicogenomics Database
Pathway Commons computed the links between genes from records about chemicals. Many just mean that two genes share a chemical or a treatment in the cited papers.

KCNK1 has its expression controlled by NOG [PMID 27188386].
KCNK1 is affected by 17beta-hydroxy-5alpha-androstan-3-one [PMID 29581250]; 2,3,7,8-tetrachlorodibenzodioxine [PMID 22298810, 26377647]; 4,4'-sulfonyldiphenol [PMID 25912373]; 5-aza-2'-deoxycytidine [PMID 21095227]; CH-223191 [PMID 29704546]; aflatoxin B1 [PMID 22100608]; all-trans-retinoic acid [PMID 21934132, 23724009]; benzo[a]pyrene [PMID 32234424]; bisphenol A [PMID 25912373]; carbamazepine [PMID 25979313]; clothianidin [PMID 31626844]; cobalt dichloride [PMID 19376846]; cyclosporin A [PMID 20106945, 27989131]; deguelin [PMID 33512557]; diazinon [PMID 22964155]; dorsomorphin [PMID 27188386]; entinostat [PMID 26272509, 27188386]; isotretinoin [PMID 20436886]; lead(0) [PMID 19921347]; mercury dibromide [PMID 26272509, 27188386]; methylisothiazolinone [PMID 31629900]; methylmercury chloride [PMID 28001369]; panobinostat [PMID 27188386]; paracetamol [PMID 21420995, 33387578]; phenylmercury acetate [PMID 26272509, 27188386].
KCNK1 is affected by silicon dioxide [PMID 23806026, 25895662]; temozolomide [PMID 31758290]; thapsigargin [PMID 22378314]; trichostatin A [PMID 24935251, 26272509, 27188386]; tunicamycin [PMID 22378314, 33545341]; valproic acid [PMID 17963808, 23179753, 24383497, 25979313, 26272509, 27188386 and 2 more].